SCAF11: innate immunity interactions
Curated in InnateDB. Organism: Homo sapiens.

BMI1 physically associates with SCAF11 (physical association). coimmunoprecipitation, epithelial cell, prostate gland, PMID 24457600